One subsystem of Nogales2020 - Genome-scale metabolic network of Pseudomonas putida (iJN1462) (BioModels BIOMD0000001093), a genome-scale metabolic model of Pseudomonas putida: 1 reaction and 2 genes.
The model assigns no subsystems; reactions are grouped by the KEGG pathway of their KEGG reaction, so a group may be only a fragment of its pathway.

reaction | equation | compartment | EC | gene rule | PMID
Aldehyde dehydrogenase  formaldehyde  NAD | Formaldehyde + H2O + NAD+ -> Formate + 2 H+ + NADH | cytosol | 1.2.1.46 | fdhA or ybdR | -

Subsystem: Chloroalkane and chloroalkene degradation